Transcriptional Profiling of Human Peripheral Blood Mononuclear Cells Stimulated by Mycobacterium tuberculosis PPE57 Identifies Characteristic Genes Associated With Type I Interferon Signaling
Transcriptional Profiling of Human Peripheral Blood Mononuclear Cells Stimulated by Mycobacterium tuberculosis PPE57 Identifies Characteristic Genes Associated With Type I Interferon Signaling. Fanli Yi, et al. Front Cell Infect Microbiol. 2021;11:716809. PMC8416891, F4

PPI networks and modules incorporating the top 100 DEGs from PPE57-stimulated PBMCs. (A) PPI network. (B) Module. The DEGs associated with the type I IFN signaling pathway are marked with red circles. DEGs associated with the RIG-I-like receptor signaling pathway are marked with blue circles.

Possible Homo sapiens genes, matched automatically to the figure's text: NFKB1, TNF, NFKBIA, ISG15, STAT2, TRIM25, MX2, IFIT2, OAS2, OAS3
